Ribonuclease pancreatic (gene RNASE1, UniProt P07998, HMDBP00457, locus 14q11.2); also called HP-RNase, RIB-1, RNase 1, RNase A, RNase UpI-1, Ribonuclease 1, Ribonuclease A

Organism: Homo sapiens
Type: enzyme
EC: 4.6.1.18
Location: Secreted
General function: Involved in nucleic acid binding
Specific function: Endonuclease that catalyzes the cleavage of RNA on the 3' side of pyrimidine nucleotides. Acts on single stranded and double stranded RNA
Domains: RnaseA (PF00074)

Associated metabolites
L-Aspartic acid (PMID 10592235); Guanidine (PMID 17139284, 17016423, 7986344, 16302208, 8700871, 10592235); Isopropyl alcohol (PMID 17139284, 17016423, 10592235); 2-Methylpropan-2-ol (PMID 17139284, 17016423, 10592235); Citric acid (PMID 17139284, 17016423, 10592235)

Gene Ontology
Function: pancreatic ribonuclease activity; endoribonuclease activity, producing 3'-phosphomonoesters; endoribonuclease activity; endonuclease activity; nuclease activity; nucleic acid binding; hydrolase activity, acting on ester bonds; binding; catalytic activity; hydrolase activity

References
PMID 14702039, PMID 15489334, PMID 1587793, PMID 8049276, PMID 16751256, PMID 8588814, PMID 7649283, PMID 1741299, PMID 6201087, PMID 3202829, PMID 2383019, PMID 2049798, PMID 8280059, PMID 11021969, PMID 11264578